DTTP biosynthesis in Bos taurus (Bovine)

Class: Pyrimidine metabolism

Member: Thymidylate synthase, gene TYMS, UniProt Q2TA32, EC 2.1.1.45
  dUMP + (6R)-5,10-methylene-5,6,7,8-tetrahydrofolate => 7,8-dihydrofolate + dTMP [RHEA:12104]
  Location: Nucleus. Cytoplasm. Mitochondrion. Mitochondrion matrix. Mitochondrion inner membrane
  Function: Catalyzes the reductive methylation of 2'-deoxyuridine 5'-monophosphate (dUMP) to thymidine 5'-monophosphate (dTMP), using the cosubstrate, 5,10- methylenetetrahydrofolate (CH2H4folate) as a 1-carbon donor and reductant and contributes to the mitochondrial and nuclear de novo thymidylate biosynthesis pathway.
  Evidence for the pathway: by similarity
